Possible Homo sapiens genes, matched automatically to the figure's text: CD80, CGAS, CD86

Caption: T-MPs function as novel cell-free cancer vaccines. Upon UV irradiation, tumor cells release MPs that contain tumor antigens and DNA fragments. After being taken up by DCs, DNAs of T-MPs induce the expression of type I IFN by activating the cGAS/STING pathway. Type I IFN, in turn, enhances DC maturation by upregulating CD80, CD86, and MHCII. Armed DCs then activate tumor-specific T cells, leading to cytolysis of tumor cells.
Paper: Tumor cell-derived microparticles: a new form of cancer vaccine. Huafeng Zhang, et al. Oncoimmunology. 2015 Aug;4(8):e1017704. PMC4570097, F1
Pathway figure: T-MPs function as novel cell-free cancer vaccines
